MNXR164422: reaction in the MetaNetX namespace

Reaction: a reduced flavin + O2 + marnerol = an oxidized flavin + 23-hydroxymarnerol + H2O
Not balanced or not checked.
EC numbers: 1.14.14.M30

The same reaction in each source database:
- MetaCyc RXN-19694: marnerol + dioxygen + a reduced [NADPH-hemoprotein reductase] => 23-hydroxymarnerol + an oxidized [NADPH-hemoprotein reductase] + H2O
